A drug group

## Class
- Neuropsychiatric agent
- DG02030  Anesthetics
- DG01675  Local anesthetic
- DG01674  Esterified local anesthetic

Name of this drug group: Procaine
KEGG drug group DG00298

## Members
- D08422  Procaine (INN)
- D00740  Procaine hydrochloride (JP18/USP)  <JP>

## Comment
- ATC code: C05AD05 N01BA02 S01HA05
